Terbutaline Predicted Metabolism Pathway (PW176293)

Organism: Homo sapiens
Category: Metabolic

Summary
Metabolites of Terbutaline are predicted with biotransformer.

Proteins
Cytochrome P450 3A4 (CYP3A4, P08684)

Compounds and other labels in the diagram
Liver; Terbutaline

References
PMID 35536252